Methylmercury Compounds
organism not stated, Comparative Toxicogenomics Database, MeSH D008767

Methylmercury Compounds results in increased expression of mRNA:
- DDIT3 (PMID 11360202)

Methylmercury Compounds results in decreased susceptibility to protein:
- NGF (PMID 7863520)

Methylmercury Compounds results in increased activity of protein:
- SLC1A2 (PMID 16286679)

Methylmercury Compounds results in decreased activity of protein:
- SLC1A3 (PMID 16286679)

Interactions in context:
- BCL2 protein results in decreased susceptibility to Methylmercury Compounds (PMID 7940596)
- PRDX2 protein affects the susceptibility to Methylmercury Compounds (PMID 9356316)
- SLC7A5 protein affects the transport of [Methylmercury Compounds co-treated with Cysteine] (PMID 20005941)

Effects on cell and tissue processes:
- Methylmercury Compounds affects AMPA selective glutamate receptor signaling pathway, in Spinal Cord, Neurons (PMID 28041893)
- Methylmercury Compounds affects kainate selective glutamate receptor signaling pathway, in Spinal Cord, Neurons (PMID 28041893)
- Methylmercury Compounds affects NMDA selective glutamate receptor signaling pathway, in Spinal Cord, Neurons (PMID 28041893)
- BCL2 protein inhibits the reaction [Methylmercury Compounds affects positive regulation of cell death], in Hypothalamus, Neurons, Cell Line (PMID 7940596)
- BCL2 protein inhibits the reaction [Methylmercury Compounds affects positive regulation of reactive oxygen species metabolic process], in Hypothalamus, Neurons, Cell Line (PMID 7940596)
- Methylmercury Compounds affects regulation of calcium ion transmembrane transport, in Spinal Cord, Neurons (PMID 28041893)
- PRDX2 protein affects the reaction [Methylmercury Compounds affects response to oxidative stress], in Endothelial Cells, Cell Line (PMID 9356316)
